# GntR regulon

Organism: Pseudomonas syringae pv. tomato str. DC3000
Source: RegPrecise 3
Regulator type: Transcription factor
Regulation mode: repressor
Size: 3 genes in 3 operons
Method: comparative genomics reconstruction; positions are relative to the first gene's start codon

Regulated operons:
Operon gntT
  Site: AAAAGACAGCGCTGTCTTGC at -82 (score 5.9)
  gntT (PSPTO3565): High-affinity H+/gluconate symporter
Operon gntK
  Sites: ATAAGGTAGCGCTGTCTCAT at -238 (score 5.7); CAAAGACAGCGCTGTCTCCA at -74 (score 5.8)
  gntK (PSPTO3564): Thermoresistant gluconokinase (EC 2.7.1.12)
Operon gntR
  Sites: TGGAGACAGCGCTGTCTTTG at -229 (score 5.8); ATGAGACAGCGCTACCTTAT at -65 (score 5.7)
  gntR (PSPTO3563): Gluconate utilization transcriptional regulator GntR, LacI family

Biological process: Gluconate utilization
Effector: Gluconate
Regulator family: LacI
Regulator locus tag: PSPTO3563
Regulog: GntR - Pseudomonadaceae
